MNXR181737: aldehyde dehydrogenase [NAD(P)+]

Reaction: (11Z)-eicosenoate + NADPH = neoabietadienal + NADP(+) + H2O
Not balanced or not checked.
Compounds:
- (11Z)-eicosenoate (MNXM1107952; chebi:32426), C20H37O2, charge -1, SMILES CCCCCCCC/C=C\CCCCCCCCCC(=O)[O-]
- NADPH (MNXM738702; chebi:57783), C21H26N7O17P3, charge -4, SMILES NC(=O)C1=CN([C@@H]2O[C@H](COP(=O)([O-])OP(=O)([O-])OC[C@H]3O[C@@H](N4C=NC5=C4N=CN=C5N)[C@H](OP(=O)([O-])[O-])[C@@H]3O)[C@@H](O)[C@H]2O)C=CC1
- neoabietadienal (MNXM165010; metacycM:CPD-8711), C20H30O, charge 0, SMILES CC(C)=C1C=C2CCC3[C@](C)(CCC[C@@]3(C)C=O)[C@H]2CC1
- NADP(+) (MNXM5; chebi:58349), C21H25N7O17P3, charge -3, SMILES NC(=O)C1=CC=C[N+]([C@@H]2O[C@H](COP(=O)([O-])OP(=O)([O-])OC[C@H]3O[C@@H](N4C=NC5=C4N=CN=C5N)[C@H](OP(=O)([O-])[O-])[C@@H]3O)[C@@H](O)[C@H]2O)=C1
- H2O (WATER; mnx:WATER), H2O, charge 0, SMILES [H]O[H]
EC numbers: 1.2.1.5 (aldehyde dehydrogenase [NAD(P)(+)])

The same reaction in each source database:
- ModelSEED rxn36420 (aldehyde dehydrogenase [NAD(P)+]; ALDEHYDE-DEHYDROGENASE-NADORNOP+-RXN.c.metaexp.CPD-12189_CPD-8711_NADP_NADPH; ALDH; aldehyde:NAD(P)+ oxidoreductase): H2O + NADP + 6 H+ + neoabietadienal = NADPH + Icosenoic acid
